EC 1.1.1.27: L-lactate dehydrogenase (BRENDA) (part 5 of 11)
Reaction: (S)-lactate + NAD+ = pyruvate + NADH + H+

Protein in Lactococcus lactis: studied in [Garvie 1980, Mou 1972, Hardman 1985, Crow 1977]; ldh2 (P0C2T6) (genes ldh and ldhB) [Gaspar 2007]
Natural substrates and products in Lactococcus lactis: the enzyme is unlikely to catalyze lactate oxidation at an appreciable rate under physiological conditions [Crow 1977]; (S)-lactate + NAD+ <=> pyruvate + NADH + H+ (LDH is a key enzyme in homolactic fermentation catalyzing the reduction of pyruvate to lactate with the concomitant oxidation of NADH, LDH and LDHB are involved in glycolysis) [Gaspar 2007]; intracellular isozyme regulation in relation to pH, overview [Gaspar 2007]
Substrates and products in Lactococcus lactis: fructose 1,6-diphosphate activated enzymes are virtually nonreversible, enzymes which do not require fructose 1,6-diphosphate catalyze reversible reactions [Garvie 1980]; pyruvate + NADH + H+ -> (S)-lactate + NAD+ [Garvie 1980, Hardman 1985]; (S)-lactate + NAD+ <=> pyruvate + NADH + H+ [Mou 1972]; pyruvate + NADH + H+ <=> (S)-lactate + NAD+ [Mou 1972, Crow 1977]; (S)-lactate + NAD+ <=> pyruvate + NADH + H+ (inactive towards D-lactate) [Crow 1977]; (S)-lactate + NAD+ <=> pyruvate + NADH + H+ (LDH posseses a catalytic His171 residue) [Gaspar 2007]
Cofactors in Lactococcus lactis: NADH (coenzyme) [Garvie 1980, Mou 1972, Hardman 1985, Crow 1977]; NAD+ (coenzyme) [Mou 1972, Crow 1977]; NAD+ [Gaspar 2007]; NADH (NADH saturation curves of LDHB become more sigmoidal with increasing pH from pH 5.5 to pH 7.2, resulting in a marked decrease of the affinity for this cofactor, while the Km of LDH for NADH did not change with pH) [Gaspar 2007]
Metals and ions in Lactococcus lactis: Mn2+ (no effect) [Crow 1977]
Activators (+) in Lactococcus lactis: fructose 1,6-diphosphate (L-lactate dehydrogenase form which is activated by fructose 1,6-diphosphate) [Garvie 1980, Hardman 1985, Crow 1977]; fructose 1,6-diphosphate (binding of fructose 1,6-diphosphate induces a conformational change in the enzyme, producing a form with reduced protein fluorescence and increased activity towards pyruvate reduction) [Hardman 1985]; D-fructose 1,6-bisphosphate (activation constants of isozymes at different pH values, overview) [Gaspar 2007]
Inhibitors (-) in Lactococcus lactis: phosphate [Crow 1977]; pyruvate (above 20 mM) [Crow 1977]; phosphate (phosphate acts as a strong activator of LDHB) [Gaspar 2007]
KM in Lactococcus lactis: 0.08 mM for NADH [Garvie 1980]; 2.4 mM for NAD+ (in presence of 1.0 mM fructose 1,6-diphosphate) [Garvie 1980]; 8 mM for NADH (without fructose 1,6-diphosphate) [Garvie 1980, Crow 1977]; 15 mM for pyruvate [Garvie 1980]; 100 mM for (S)-lactate [Garvie 1980]; 0.08 mM for NADH (pH 6.9, 90 mM Tris-maleate buffer, pH 6.9, 0.5 mM fructose 1,6-diphosphate) [Crow 1977]; 1.5 mM for pyruvate (pH 6.9, 90 mM Tris-maleate buffer, pH 6.9, 0.5 mM fructose 1,6-diphosphate) [Crow 1977]; 2.4 mM for NAD+ (in presence of 1 mM fructose 1,6-diphosphate) [Crow 1977]; 100 mM for (S)-lactate (in presence of 1 mM fructose 1,6-diphosphate) [Crow 1977]; isozymes LDH and LDHB, kinetic analysis, NADH saturation curves of LDHB become more sigmoidal with increasing pH from pH 5.5 to pH 7.2, resulting in a marked decrease of the affinity for this cofactor, while the Km of LDH for NADH does not change with pH [Gaspar 2007]; 0.054 mM for NADH (pH 6.0, 30°C, isozyme LDH) [Gaspar 2007]; 0.058 mM for NADH (pH 7.0, 30°C, isozyme LDH) [Gaspar 2007]; 0.077 mM for NADH (pH 6.0, 30°C, isozyme LDHB) [Gaspar 2007]; 0.364 mM for NADH (pH 7.0, 30°C, isozyme LDHB) [Gaspar 2007]; 1.3 mM for pyruvate (pH 6.0, 30°C, isozyme LDHB) [Gaspar 2007]; 1.5 mM for pyruvate (pH 6.0, 30°C, isozyme LDH) [Gaspar 2007]; 1.7 mM for pyruvate (pH 7.0, 30°C, isozyme LDH) [Gaspar 2007]; 2.9 mM for pyruvate (pH 7.0, 30°C, isozyme LDHB) [Gaspar 2007]
Specific activity in Lactococcus lactis: 109 µmol/min/mg [Crow 1977]
Variants in Lactococcus lactis: construction of an ldh gene insertion mutant strain FI9078, the insertion of an IS905-like element, that created a hybrid promoter in the intergenic region upstream of ldhB, leads to activation of a second isozyme LDHB, which shows a strongly pH-dependent activity, overview [Gaspar 2007]
Subunits in Lactococcus lactis: LDH has a slightly larger negative charge than LDHB and a greater concentration of positive charges at the interface between monomers [Gaspar 2007]
pH optimum in Lactococcus lactis: 8.2 [Garvie 1980]; 5-7 (reduction of pyruvate, in presence of fructose 1,6-diphosphate) [Mou 1972]; 8 (reduction of pyruvate, in absence of fructose 1,6-diphosphate) [Mou 1972]; 6.9 (in presence of fructose 1,6-diphosphate) [Crow 1977]; 8.2 (in absence of fructose 1,6-diphosphate) [Crow 1977]; 5.5-6 (isozyme LDHB) [Gaspar 2007]
pH range in Lactococcus lactis: the two isozymes LDH and LDHB exhibited different pH profiles for maximal activity [Gaspar 2007]; 5.2-7.2 (LDH activity shows a broad plateau between pH 5.2 and pH 7.2, and no activity at pH 4.8) [Gaspar 2007]
Temperature optimum in Lactococcus lactis: 30 °C (assay at) [Gaspar 2007]
pI in Lactococcus lactis: 4.9 (isozyme LDH, sequence calculation) [Gaspar 2007]; 5.2 (isozyme LDHB, sequence calculation) [Gaspar 2007]
pH stability in Lactococcus lactis: 5-7.5 (rapid loss of activity below pH 5.0 and above pH 7.5) [Mou 1972]
Cloning in Lactococcus lactis: genes ldh and ldhB, sequence determination, analysis, and comparison [Gaspar 2007]
Purification in Lactococcus lactis: isozymes LDHB and LDH 400fold and 30fold, from cell extracts of strains FI9078 and MG1363, respectively [Gaspar 2007]
Names used in Lactococcus lactis: LDH [Gaspar 2007]; LDHB [Gaspar 2007]

Protein in Thermoanaerobacter ethanolicus: studied in [Bryant 1991]; ldhL (B1A4R6) (gene ldhL) [Zhou 2010]
Natural substrates and products in Thermoanaerobacter ethanolicus: L-lactate + NAD+ <=> pyruvate + NADH + H+ [Zhou 2010]
Substrates and products in Thermoanaerobacter ethanolicus: 2-oxobutyrate + NADH -> 2-hydroxybutyrate + NAD+ [Bryant 1991]; 2-oxoglutarate + NADH + H+ -> 2-hydroxyglutarate + NAD+ [Bryant 1991]; pyruvate + NADH + H+ -> (S)-lactate + NAD+ [Bryant 1991]; pyruvate + NADPH + H+ -> (S)-lactate + NADP+ (34% of the activity with NADH) [Bryant 1991]
Cofactors in Thermoanaerobacter ethanolicus: NADH (coenzyme) [Bryant 1991]; NADPH (coenzyme) [Bryant 1991]; NAD+ [Zhou 2010]; NADH [Zhou 2010]
Metals and ions in Thermoanaerobacter ethanolicus: not or poorly affected by 1 mM of EDTA, ATP, Mg2+, Co2+, Ca2+, Mn2+, and Ni2+ [Zhou 2010]
Activators (+) in Thermoanaerobacter ethanolicus: fructose 1,6-diphosphate (L-lactate dehydrogenase form which is activated by fructose 1,6-diphosphate) [Bryant 1991]; fructose 1,6-diphosphate (at pH 7.5 lactate dehydrogenase activity is absent without fructose 1,6-diphosphate, from pH 5.0 to pH 7.0 lactate dehydrogenase is present without fructose 1,6-diphosphate but is greater in the presence of the activator) [Bryant 1991]; D-fructose 1,6-bisphosphate (allosteric) [Zhou 2010]; Triton X-100 (23% activation at 0.1%) [Zhou 2010]; Urea (9% activation at 0.1%) [Zhou 2010]
Inhibitors (-) in Thermoanaerobacter ethanolicus: NADPH [Bryant 1991]; 2-mercaptoethanol (10% inhibition at 1 mM) [Zhou 2010]; Ag+ (complete inhibition at 1 mM) [Zhou 2010]; Cu2+ (complete inhibition at 1 mM) [Zhou 2010]; DTT (19% inhibition at 1 mM) [Zhou 2010]; Fe2+ (74% inhibition at 1 mM) [Zhou 2010]; Fe3+ (complete inhibition at 1 mM) [Zhou 2010]; NAD+ (7% inhibition at 0.5 mM) [Zhou 2010]; SDS (complete inhibition at 0.1%) [Zhou 2010]; Zn2+ (complete inhibition at 1 mM) [Zhou 2010]
Ki in Thermoanaerobacter ethanolicus: 0.375 mM for NADPH [Bryant 1991]
KM in Thermoanaerobacter ethanolicus: 0.08 mM for NADH [Bryant 1991]; 0.25 mM for pyruvate (with 1.0 mM fructose 1,6-diphosphate) [Bryant 1991]; 2.2 mM for pyruvate (in absence of fructose 1,6-diphosphate) [Bryant 1991]; kinetics, the enzyme is allosteric in presence of D-fructose 1,6-bisphosphate, overview [Zhou 2010]; 0.18 mM for pyruvate (pH 5.8, 60°C, recombinant enzyme) [Zhou 2010]; 60 mM for L-lactate (pH 7.0, 70°C, recombinant enzyme) [Zhou 2010]
Specific activity in Thermoanaerobacter ethanolicus: 589 µmol/min/mg [Bryant 1991]
Subunits in Thermoanaerobacter ethanolicus: tetramer (4 * 33500, SDS-PAGE) [Bryant 1991]; TeLdhL contains a GXGXXG motif common to most NAD-linked dehydrogenases close to the N-terminus, and a putative signal peptide with cleavage site between residue 26 and 27, deletion of the putative signal peptide sequence leads to nonexpression of TeLdhL [Zhou 2010]
Molecular weight in Thermoanaerobacter ethanolicus: 33500 Da (4 * 33500, SDS-PAGE) [Bryant 1991]; 134000 Da (gel filtration) [Bryant 1991]
pH optimum in Thermoanaerobacter ethanolicus: 6.5 [Bryant 1991]; 5.8 (pyruvate reduction, recombinant enzyme) [Zhou 2010]; 7 (lactate oxidation, recombinant enzyme) [Zhou 2010]
pH range in Thermoanaerobacter ethanolicus: 5-7 (about 55% of maximal activity at pH 5.0 and at pH 7.0) [Bryant 1991]
Temperature optimum in Thermoanaerobacter ethanolicus: 60 °C (pyruvate reduction, recombinant enzyme) [Zhou 2010]; 70 °C (lactate oxidation, recombinant enzyme) [Zhou 2010]
pH stability in Thermoanaerobacter ethanolicus: incubation of TeLdhL at lower pH results in a rapid inactivation of the enzyme [Zhou 2010]; 5.8-8.2 (purified recombinant enzyme, 1-5 h, 70°C, completely stable) [Zhou 2010]
Thermal stability in Thermoanaerobacter ethanolicus: 50 °C (900 min, stable) [Bryant 1991]; 70 °C (purified recombinant enzyme, 1-5 h, pH 5.8-8.2, completely stable) [Zhou 2010]; 80 °C (purified recombinant enzyme, half-life is 1.5 h) [Zhou 2010]
Cloning in Thermoanaerobacter ethanolicus: gene ldhL, DNA and amino acid sequence determination and analysis, overexpression of the His-tagged enzyme in Escherichia coli [Zhou 2010]
Purification in Thermoanaerobacter ethanolicus: recombinant His-tagged enzyme from Escherichia coli by nickel affinity chromatography to homogeneity [Zhou 2010]
Names used in Thermoanaerobacter ethanolicus: L-(+)-lactate dehydrogenase [Zhou 2010]; L-LDH [Zhou 2010]; TeLdhL [Zhou 2010]

Protein in Oryctolagus cuniculus: studied in [Zheng 2004, Russell 2004, Lin 2007, Gorelikov 2008, Jackson 2016]; LDHA (P13491) [Suzuki 2019, Svedruzic 2020]
Natural substrates and products in Oryctolagus cuniculus: (S)-lactate + NAD+ <=> pyruvate + NADH + H+ [Lin 2007, Jackson 2016]; L-lactate dehydrogenase catalyzes the conversion of pyruvate to L-lactate using NADH as a cofactor [Jackson 2016]; pyruvate + NADH + H+ <=> (S)-lactate + NAD+ [Jackson 2016]
Substrates and products in Oryctolagus cuniculus: pyruvate + NADH + H+ -> (S)-lactate + NAD+ [Zheng 2004, Russell 2004]; the formation of lactate in satellite gliocytes is induced by nicotinic cholinergic synapses directly involved in neuron-glial interactions and in controlling the activity of the LDH enzyme system in sympathetic neurons [Gorelikov 2008]
Cofactors in Oryctolagus cuniculus: NADH [Zheng 2004, Russell 2004, Jackson 2016]; NAD+ [Jackson 2016]
Inhibitors (-) in Oryctolagus cuniculus: ascorbate (at concentrations normally found in tissue. It is proposed that ascorbate facilitates the storage of glycogen in muscle at rest by inhibiting glycolysis. Aldolase and muscle G-actin protect and reverse inhibition) [Russell 2004]; pyruvate (substrate inhibition) [Russell 2004]; blockade of nicotinic cholinoreceptors significantly decreases total LDH activity and H- and M-isoform activities in neurons. LDH activity decreases by 41.5% and 71% in conditions of partial and complete blockade, respectively. Decreases in H-isoform activity are by 25% in partial blockade and 42% in complete blockade and decreases in M-isoform activity are by 35% and 62%. In partial and complete blockade, the activity of LDH and its H- and M-isoforms decrease significantly in proportion to the number of blocked nicotinic cholinoreceptors. In satellite gliocytes, increases in the extent of blockade are associated with decreases in the activity only of the M-isoform (by 43% in partial blockade and 55.5% in complete blockade), while the activity of the H-isoform does not change. In partial blockade, the LDH isoenzyme profile of satellite gliocytes shifts towards the neuronal isoform, while in complete blockade there is no difference from the LDH isoenzyme profile of intact neurons [Gorelikov 2008]; pyruvate (substrate inhibition by pyruvate is related to the formation of an enzyme-pyruvate-NAD+complex) [Jackson 2016]
Ki in Oryctolagus cuniculus: 3.29 mM for pyruvate (immobiized recombinant enzyme, pH 7.0, 25°C) [Jackson 2016]; 5.66 mM for pyruvate (soluble recombinant enzyme, pH 7.0, 25°C) [Jackson 2016]
KM in Oryctolagus cuniculus: 0.67 mM for pyruvate (pH 8.0, 25°C, in absence of aldolase) [Russell 2004]; Michaelis-Menten kinetics [Jackson 2016]; 0.13 mM for pyruvate (soluble recombinant enzyme, pH 7.0, 25°C) [Jackson 2016]; 0.133 mM for pyruvate (immobilized recombinant enzyme, pH 7.0, 25°C) [Jackson 2016]
kcat in Oryctolagus cuniculus: 170.7 s-1 for pyruvate (immobiized recombinant enzyme, pH 7.0, 25°C) [Jackson 2016]; 276.5 s-1 for pyruvate (soluble recombinant enzyme, pH 7.0, 25°C) [Jackson 2016]
Specific activity in Oryctolagus cuniculus: 30 µmol/min/mg (commercial preparation) [Lin 2007]
Function in Oryctolagus cuniculus: metabolism (the substrate binding and product states are stabilized only in the open-loop conformation of LDH and the reaction occurs in the closed-loop conformation, i.e., before and after the chemical reaction, a large-scale structural transition from the open-loop conformation to the closed-loop conformation and vice versa occurs. The closed-loop conformation stabilizes the transition state of the reaction. In contrast, the open-loop conformation stabilizes the substrate binding and final states) [Suzuki 2019]; metabolism LDH activity with free NADH and GAPDH-NADH complex always take place in parallel. NADH-channeling from D-glyceraldehyde-3-phosphate dehydrogenase (GAPDH) to L-lactate dehydrogenase (LDH) is observed only in assays that mimic cytosolic conditions where free NADH concentration is negligible and the GAPDH-NADH complex is dominant. LDH and GAPDH can form a leaky channeling complex only at the limiting NADH concentrations. A positive electric field between the NAD(H) binding sites on LDH and GAPDH tetramers can merge in the LDH-GAPDH complex [Svedruzic 2020]
Source tissue in Oryctolagus cuniculus: muscle [Zheng 2004, Russell 2004, Suzuki 2019]; commercial preparation (from muscle) [Lin 2007]; skeletal muscle [Lin 2007, Jackson 2016]; in satellite gliocytes, activities of both H- and M-isoforms of LDH are high, dominance of M-isoform activity [Gorelikov 2008]; neuron (activities of both H- and M-isoforms of LDH are high but neurons show a dominance of H-isoform activity) [Gorelikov 2008]
Variants in Oryctolagus cuniculus: N-terminal deletion mutants lacking the first 5 and 10 amino acids of the N-terminus are more sensitive to denaturing environment than wild-type enzyme. They are easily inactivated and unfolded. Their instability increases and their ability to refold decreases with the increased number of amino acid residues removed from the N-terminus of LDH [Zheng 2004]; enhanced stability of L-lactate dehydrogenase through immobilization engineering, the enzyme is immobilized on glyoxyl-agarose, method optimization: preparation of an active and highly stable immobilizedderivative of LDH. with 90.1% immobilization and 72.0% yield is achieved using 300 mM trehalose during the immobilization process. Thermal stabilization factors attained for the immobilized LDH are 1600times greater as compared to its soluble counterpart. The immobilized preparation is also stabilized against ethanol where it recovers 75% of its initial activity after 48 h while the soluble enzyme is completely inactivated after only 10 min under the same conditions. Production of L-lactic acid is achieved in a batch reactor with the immobilized LDH and this preparation resists 15 reuses without the loss of activity. Co-immobilization of LDH and formate dehydrogenase. Immobilization has a negligible effect on the catalytic performance of L-LDH while having a significant impact on its stability [Jackson 2016]
Subunits in Oryctolagus cuniculus: tetramer (wild-type enzyme and N-terminal deletion mutants lacking the first 5 or the first 10 amino acids) [Zheng 2004]; three-dimensional structures of the L-LDH-NADH complex of enzyme from muscle and heart, molecular analysis, overview [Lin 2007]; homotetramer (dimer of dimers, differential chemical crosstalk between the monomers) [Jackson 2016]
Molecular weight in Oryctolagus cuniculus: 140000 Da [Jackson 2016]
pH optimum in Oryctolagus cuniculus: 7 (recombinant enzyme, pyruvate reduction) [Jackson 2016]
Temperature optimum in Oryctolagus cuniculus: 45-55 °C (recombinant enzyme, pyruvate reduction) [Jackson 2016]
pH stability in Oryctolagus cuniculus: 3.8-7 (1 h, 25°C, pH 3.8: 50% loss of activity, pH 7.0: stable, mutant enzyme with a deletion of 10 N-terminal amino acids) [Zheng 2004]; 5.5-7 (1 h, 25°C, pH 5.5: 50% loss of activity, pH 7.0: stable, wilde-type enzyme) [Zheng 2004]; 5.7-7 (1 h, 25°C, pH 5.7: 50% loss of activity, pH 7.0: stable, mutant enzyme with a deletion of 5 N-terminal amino acids) [Zheng 2004]
Thermal stability in Oryctolagus cuniculus: 46 °C (1 h, 25°C, 50% loss of activity, mutant enzyme with a deletion of 10 N-terminal amino acids) [Zheng 2004]; 50 °C (1 h, 25°C, 50% loss of activity, mutant enzyme with a deletion of 5 N-terminal amino acids) [Zheng 2004]; 68 °C (1 h, 25°C, 50% loss of activity, wilde-type enzyme) [Zheng 2004]
Stability in Oryctolagus cuniculus: N-terminal deletion mutants lacking the first 5 and 10 amino acids of the N-terminus are more sensitive to denaturing environment than wild-type enzyme. They are easily inactivated and unfolded. Their instability increases and their ability to refold decreases with the increased number of amino acid residues removed from the N-terminus of LDH [Zheng 2004]; the transition midpoints, 50% activity after 1 h incubation in guanidine HCl, are 0.77 M for the mutant enzyme with a deletion of 10 N-terminal amino acids, 0.92 M for the mutant with a deletion of 5 N-terminal amino acids and 1.7 M for the wild-type enzyme [Zheng 2004]; PEG and trehalose stabilize the enzyme [Jackson 2016]
Organic solvents in Oryctolagus cuniculus: Ethanol (the immobilized enzyme is also stabilized against ethanol where it recovers 75% of its initial activity after 48 h while the soluble enzyme is completely inactivated after only 10 min under the same conditions) [Jackson 2016]
Cloning in Oryctolagus cuniculus: N-terminal deletion mutants lacking the first 5 and 10 amino acids of the N-terminus are expressed in Escherichia coli [Zheng 2004]
Purification in Oryctolagus cuniculus: optimization of a molecular analysis method based on the three-dimensional structure of protein and protein-ligand interactions using dye-ligand density for target protein separation, 3.7fold purification with expanded bed affinity adsorption, overview [Lin 2007]
Renaturation in Oryctolagus cuniculus: denaturation in 6 M guanudine HCl for 2 min, then dilution 100fold in 0.1 M phosphate buffer, pH 7.5, containing 10 mM beta-mercaptoethanol. After standing for 1 h 18% of the wild-type activity is regained, 20% is regained after 12 h. The mutant enzyme with a deletion of 5 N-terminal amino acids is restored to 15% and 17% after 1 h and 12 h renaturation. The mutant with a deletion of 10 N-terminal amino acids can only be restored to 3% of the original activity after 1 h renaturation and at most 7% after 12 h [Zheng 2004]
Names used in Oryctolagus cuniculus: LDH-m4 [Russell 2004]; lactate dehydrogenase [Gorelikov 2008]; LDH [Gorelikov 2008, Jackson 2016]; LdhA [Suzuki 2019]

Protein in Cryptosporidium parvum: LDH1 (Q9GT92) [Madern 2003, Cook 2015]
Natural substrates and products in Cryptosporidium parvum: (S)-lactate + NAD+ <=> pyruvate + NADH + H+ [Cook 2015]; pyruvate + NADH + H+ <=> (S)-lactate + NAD+ [Cook 2015]
Substrates and products in Cryptosporidium parvum: pyruvate + NADH + H+ -> (S)-lactate + NAD+ [Madern 2003]; (S)-lactate + APAD+ <=> pyruvate + APADH + H+ [Cook 2015]; pyruvate + APADH + H+ <=> (S)-lactate + APAD+ [Cook 2015]
Cofactors in Cryptosporidium parvum: NADH [Madern 2003, Cook 2015]; 3-acetyl-pyridine adenine dinucleotide (i.e. APAD+, 3-acetylpyridine adenine dinucleotide, analogue of NAD+) [Cook 2015]; Cryptosporidium parvum lactate dehydrogenase prefers the acetylpyridine analogue of NADH as a cofactor. NADH/APADH and substrate binding site structures, overview. replacement of the conserved serine residue by Met163 in CpLDH allows a better packing environment for the acetyl of APAD+ [Cook 2015]; NAD+ [Cook 2015]
Inhibitors (-) in Cryptosporidium parvum: gossypol [Cook 2015]; CpLDH does not display any measurable inhibition to pyruvate concentrations up to at least 20 mM in contrast to many other LDHs [Cook 2015]
Ki in Cryptosporidium parvum: 0.0116 mM for gossypol (pH 5.5, 25°C, recombinant enzyme, with NADH and pyruvate) [Cook 2015]
KM in Cryptosporidium parvum: 0.02 mM for pyruvate (pH 8.0, 25°C) [Madern 2003]; 0.5 mM for NADH (pH 8.0, 25°C) [Madern 2003]; Michaelis-Menten kinetics [Cook 2015]; 0.0018 mM for (S)-lactate (pH 5.5, 25°C, recombinant enzyme) [Cook 2015]; 0.0085 mM for APAD+ (pH 5.5, 25°C, recombinant enzyme) [Cook 2015]; 0.0166 mM for APADH (pH 5.5, 25°C, recombinant enzyme) [Cook 2015]; 0.0169 mM for NADH (pH 5.5, 25°C, recombinant enzyme) [Cook 2015]; 0.0303 mM for NAD+ (pH 5.5, 25°C, recombinant enzyme) [Cook 2015]; 0.1973 mM for pyruvate (pH 5.5, 25°C, recombinant enzyme) [Cook 2015]
kcat in Cryptosporidium parvum: 0.000045 s-1 for (S)-lactate (pH 5.5, 25°C, recombinant enzyme) [Cook 2015]; 0.000055 s-1 for NAD+ (pH 5.5, 25°C, recombinant enzyme) [Cook 2015]; 0.000248 s-1 for APAD+ (pH 5.5, 25°C, recombinant enzyme) [Cook 2015]; 0.00208 s-1 for NADH (pH 5.5, 25°C, recombinant enzyme) [Cook 2015]; 0.00209 s-1 for pyruvate (pH 5.5, 25°C, recombinant enzyme) [Cook 2015]; 0.00386 s-1 for APADH (pH 5.5, 25°C, recombinant enzyme) [Cook 2015]
kcat/KM in Cryptosporidium parvum: 0.000033 mM-1 s-1 for (S)-lactate (pH 5.5, 25°C, recombinant enzyme) [Cook 2015]; 0.00183 mM-1 s-1 for NAD+ (pH 5.5, 25°C, recombinant enzyme) [Cook 2015]; 0.0105 mM-1 s-1 for pyruvate (pH 5.5, 25°C, recombinant enzyme) [Cook 2015]; 0.0292 mM-1 s-1 for APAD+ (pH 5.5, 25°C, recombinant enzyme) [Cook 2015]; 0.1235 mM-1 s-1 for NADH (pH 5.5, 25°C, recombinant enzyme) [Cook 2015]; 0.2326 mM-1 s-1 for APADH (pH 5.5, 25°C, recombinant enzyme) [Cook 2015]
Subunits in Cryptosporidium parvum: dimer (2 * 77000, monomer-dimer equilibrium in solution) [Madern 2003]; monomer (1 * 77000, monomer-dimer equilibrium in solution) [Madern 2003]; the ternary complexes capture the enzyme bound to NAD/NADH or its 3-acetylpyridine analog in the cofactor binding pocket, while the substrate binding site is occupied by one of the following ligands: lactate, pyruvate or oxamate [Cook 2015]
Molecular weight in Cryptosporidium parvum: 77000 Da (monomer, sedimentation velocity) [Madern 2003]; 134000 Da (dimer, sedimentation velocity) [Madern 2003]
pH optimum in Cryptosporidium parvum: 5-5.5 (reduction of pyruvate) [Cook 2015]; 8.5-9.5 (oxidation of lactate) [Cook 2015]
pH range in Cryptosporidium parvum: 4-8 (over 40% of maximal activity for reduction of pyruvate within this range) [Cook 2015]; 8-9.5 (20% of maximal activity for oxidation of lactate at pH 8.0, 90% at pH 8.5, and maximal activity at pH 8.5-9.5, inactive at pH 7.5) [Cook 2015]
Temperature optimum in Cryptosporidium parvum: 25 °C (assay at) [Cook 2015]
Crystal structure in Cryptosporidium parvum: purified recombinant enzyme as apo-enzyme and in four ternary complexes, The ternary complexes capture the enzyme bound to NAD/NADH or its 3-acetylpyridine analogue in the cofactor binding pocket, while the substrate binding site is occupied by one of the following ligands: lactate, pyruvate or oxamate. X-ray diffraction structure determination and analysis at 2.0-2.3 A resolution [Cook 2015]
Cloning in Cryptosporidium parvum: expression in Escherichia coli as maltose-binding protein fusion protein. CpLDH1 is probably evolved from the same ancestor of CpMalDH1 by a very recent gene duplication that occurs after Cryptosporidium parvum diverges from other apocomplexans [Madern 2003]; gene LDH1, recombinant expression of the enzyme in Escherichia coli strain Rosetta (DE3)pLysS, molecular replacement and modelling using the structure of PfLDH, PDB ID 1T2D [Cook 2015]
Purification in Cryptosporidium parvum: recombinant enzyme from Escherichia coli strain Rosetta (DE3)pLysS by ammonium sulfate fractionation, gel filtration, anion exchange chromatography, and ultrafiltration [Cook 2015]
Application in Cryptosporidium parvum: analysis (CpLDH with APAD+ may be useful as a diagnostic tool for detection of protozoan parasite Cryptosporidium) [Cook 2015]
Names used in Cryptosporidium parvum: LDH [Madern 2003]; lactate dehydrogenase [Cook 2015]; LDH1 [Cook 2015]

Protein in Lactococcus cremoris: studied in [Garvie 1980, Hillier 1982, Zhao 2013]
Reaction and mechanism in Lactococcus cremoris: (S)-lactate + NAD+ = pyruvate + NADH + H+ (reduction of pyruvate follows an Theorell-Chance mechanism) [Hillier 1982]; (S)-lactate + NAD+ = pyruvate + NADH + H+ (the enzyme LDHA shows an ordered bibi kinetic mechanism of nLDH with the coenzyme binding first) [Zhao 2013]
Natural substrates and products in Lactococcus cremoris: (S)-lactate + NAD+ <=> pyruvate + NADH + H+ (lactate oxidation does not occur unless pyruvate and especially NADH drop to low levels) [Zhao 2013]; pyruvate + NADH + H+ <=> (S)-lactate + NAD+ [Zhao 2013]
Substrates and products in Lactococcus cremoris: fructose 1,6-diphosphate activated enzymes are virtually nonreversible, enzymes which do not require fructose 1,6-diphosphate catalyze reversible reactions [Garvie 1980]; pyruvate + NADH + H+ -> (S)-lactate + NAD+ [Garvie 1980, Hillier 1982]; (S)-lactate + NAD+ <=> pyruvate + NADH + H+ [Zhao 2013]
Cofactors in Lactococcus cremoris: NADH (coenzyme) [Garvie 1980, Hillier 1982]; NAD+ [Zhao 2013]; NADH [Zhao 2013]
Activators (+) in Lactococcus cremoris: fructose 1,6-diphosphate (L-lactate dehydrogenase form which is activated by fructose 1,6-diphosphate) [Garvie 1980, Hillier 1982]; glucose 1,6-diphosphate (activates) [Hillier 1982]; tagatose 1,6-diphosphate (stimulates) [Hillier 1982]; D-fructose-1,6-bisphophate (FBP, L-nLDH activity is FBP dependent) [Zhao 2013]
Inhibitors (-) in Lactococcus cremoris: ATP [Garvie 1980, Hillier 1982]; oxamate [Garvie 1980, Hillier 1982]; p-chloromercuribenzoate [Garvie 1980, Hillier 1982]; ADP (ADP is a more severe inhibitor and has a more severe inhibitory effect on the lactate oxidation reaction. But its relative inhibition on reverse reactions is weak at low ADP concentrations) [Zhao 2013]; ATP (inhibitory effects of ATP on both directions are weak and similar as both rates remain above 80% in the presence of 8 mM ATP) [Zhao 2013]; Lactate (a high concentration of lactate has a weak inhibitory effect on the pyruvate reduction reaction activity but is meaningful for a significant lactate oxidation rate as the K m value of LDHA for L-lactate is very high) [Zhao 2013]
Ki in Lactococcus cremoris: inhibition kinetics [Zhao 2013]
KM in Lactococcus cremoris: 0.4 mM for NADH [Garvie 1980]; 77 mM for pyruvate [Garvie 1980]; 0.4 mM for NADH (in presence of fructose 1,6-diphosphate) [Hillier 1982]; 1.15 mM for pyruvate (in absence of fructose 1,6-diphosphate) [Hillier 1982]; 7.7 mM for pyruvate (in presence of fructose 1,6-diphosphate) [Hillier 1982]; 44 mM for NADH (in absence of fructose 1,6-diphosphate) [Hillier 1982]; enzyme kinetics, ordered bibi kinetic mechanism of nLDH with the coenzyme binding first [Zhao 2013]; 0.066 mM for NADH (pH 7.0, 30°C, recombinant enzyme, with 1 mM D-fructose-1,6-bisphophate) [Zhao 2013]; 0.38 mM for NAD+ (pH 7.0, 30°C, recombinant enzyme, with 1 mM D-fructose-1,6-bisphophate) [Zhao 2013]; 1.95 mM for pyruvate (pH 7.0, 30°C, recombinant enzyme, with 1 mM D-fructose-1,6-bisphophate) [Zhao 2013]; 158 mM for (S)-lactate (pH 7.0, 30°C, recombinant enzyme, with 1 mM D-fructose-1,6-bisphophate) [Zhao 2013]
Specific activity in Lactococcus cremoris: 9.3-12.2 µmol/min/mg (native enzyme in strain MG1363 at different growth phases and conditions, pH 7.0, 30°C) [Zhao 2013]
Function in Lactococcus cremoris: evolution (genes ldh, ldhB and ldhX, are transcribed to some extent in Lactococcus lactis strain MG1363. The product of the ldhX gene has little nLDH activity as well as ldhB which exhibits only leaky transcription and plays a minor role in lactate yield. LDHA encoded by ldh has been found to perform major L-nLDH activity, with the contribution of other alternate L-nLDHs being small) [Zhao 2013]; metabolism (NAD-dependent lactate dehydrogenase catalyses the first step in respiratory utilization of lactate by Lactococcus lactis) [Zhao 2013]
Source tissue in Lactococcus cremoris: cell culture (FBP-activated L-nLDH activity is constantly very significant throughout the growth period, even when lactate is consumed in the stationary phase of respiration. During the lactate utilization period, L-nLDH activity is regulated by some factors and the pyruvate reduction activity is completely inhibited or masked) [Zhao 2013]
Molecular weight in Lactococcus cremoris: 140000 Da (ultracentrifugal studies) [Hillier 1982]
pH optimum in Lactococcus cremoris: 7 (assay at) [Zhao 2013]
Temperature optimum in Lactococcus cremoris: 30 °C (assay at) [Zhao 2013]
Thermal stability in Lactococcus cremoris: protection against heat inactivation by 1 mM fructose 1,6-diphosphate, 1 mM ATP, 1 mM glucose 6-phosphate and increased levels of phosphate [Hillier 1982]
Stability in Lactococcus cremoris: NADH and fructose 1,6-diphosphate partially stabilize the 140000 Da molecular weight form against dissociation in triethanolamine-hydrochloride buffer at pH 8.0 [Hillier 1982]
Storage in Lactococcus cremoris: -20°C, 50 mM sodium phosphate buffer, pH 7.0, stable for several months [Hillier 1982]
Cloning in Lactococcus cremoris: gene ldh, recombinant expression of C-terminally His-tagged enzyme in Escherichia coli strain M15 [Zhao 2013]
Purification in Lactococcus cremoris: recombinant C-terminally His-tagged enzyme from Escherichia coli strain M15 by nickel affinity chromatography [Zhao 2013]
Names used in Lactococcus cremoris: L-nLDH [Zhao 2013]; LDH [Zhao 2013]; LdhA [Zhao 2013]; NAD-dependent lactate dehydrogenase [Zhao 2013]

References:
[Garvie 1980] Garvie, E.I. Bacterial lactate dehydrogenases (1980), Microbiol. Rev., 44, 106-139.
[Hillier 1982] Hillier, A.J.; Jago, G.R. L-Lactate dehydrogenase, FDP-activated, from Streptococcus cremoris (1982), Methods Enzymol., 89, 362-367.
[Mou 1972] Mou, L.; Mulvena, D.P.; Jonas, H.A.; Jago, G.R. Purification and properties of nicotinamide adenine dinucleotide-dependent D- and L-lactate dehydrogenases in a group N streptococcus (1972), J. Bacteriol., 111, 392-396.
[Hardman 1985] Hardman, M.J.; Crow, V.L.; Cruickshank, D.S.; Pritchard, G.G. Kinetics of activation of L-lactate dehydrogenase from Streptococcus lactis by fructose 1,6-bisphosphate (1985), Eur. J. Biochem., 146, 179-183.
[Crow 1977] Crow, V.L.; Pritchard, G.G. Fructose 1,6-diphosphate-activated L-lactate dehydrogenase from Streptococcus lactis: kinetic properties and factors affecting activation (1977), J. Bacteriol., 131, 82-91.
[Bryant 1991] Bryant, F.O. Characterization of the fructose 1,6-bisphosphate-activated, L(+)-lactate dehydrogenase from Thermoanaerobacter ethanolicus (1991), J. Enzyme Inhib., 5, 235-248.
[Zheng 2004] Zheng, Y.; Guo, S.; Guo, Z.; Wang, X. Effects of N-terminal deletion mutation on rabbit muscle lactate dehydrogenase (2004), Biochemistry (Moscow), 69, 401-406.
[Russell 2004] Russell, P.J.; Williams, A.; Amador, X.; Vargas, R. Aldolase and actin protect rabbit muscle lactate dehydrogenase from ascorbate inhibition (2004), J. Enzyme Inhib. Med. Chem., 19, 91-98.
[Madern 2003] Madern, D.; Cai, X.; Abrahamsen, M.S.; Zhu, G. Evolution of Cryptosporidium parvum lactate dehydrogenase from malate dehydrogenase by a very recent event of gene duplication (2003), Mol. Biol. Evol., 21, 489-497.
[Lin 2007] Lin, D.Q.; Yao, S.J. Optimizing dye-ligand density with molecular analysis for affinity chromatography of rabbit muscle L-lactate dehydrogenase (2007), Biotechnol. Prog., 23, 904-910.
[Gaspar 2007] Gaspar, P.; Neves, A.R.; Shearman, C.A.; Gasson, M.J.; Baptista, A.M.; Turner, D.L.; Soares, C.M.; Santos, H. The lactate dehydrogenases encoded by the ldh and ldhB genes in Lactococcus lactis exhibit distinct regulation and catalytic properties - comparative modeling to probe the molecular basis (2007), FEBS J., 274, 5924-5936.
[Gorelikov 2008] Gorelikov, P.L.; Savelev, S.V. Lactate dehydrogenase isoenzymes in sympathetic neurons and satellite gliocytes in normal conditions and in blockade of nicotinic cholinoreceptors (2008), Neurosci. Behav. Physiol., 38, 817-820.
[Zhou 2010] Zhou, Q.; Shao, W.L. Molecular genetic characterization of the thermostable L-lactate dehydrogenase gene (ldhL) of Thermoanaerobacter ethanolicus JW200 and biochemical characterization of the enzyme (2010), Biochemistry (Moscow), 75, 526-530.
[Zhao 2013] Zhao, R.; Zheng, S.; Duan, C.; Liu, F.; Yang, L.; Huo, G. NAD-dependent lactate dehydrogenase catalyses the first step in respiratory utilization of lactate by Lactococcus lactis (2013), FEBS Open Bio, 3, 379-386.
[Cook 2015] Cook, W.J.; Senkovich, O.; Hernandez, A.; Speed, H.; Chattopadhyay, D. Biochemical and structural characterization of Cryptosporidium parvum lactate dehydrogenase (2015), Int. J. Biol. Macromol., 74, 608-619.
[Jackson 2016] Jackson, E.; Lopez-Gallego, F.; Guisan, J.; Betancor, L. Enhanced stability of L-lactate dehydrogenase through immobilization engineering (2016), Process Biochem., 51, 1248-1255.
[Suzuki 2019] Suzuki, K.; Maeda, S.; Morokuma, K. Roles of closed- and open-loop conformations in large-scale structural transitions of L-lactate dehydrogenase (2019), ACS omega, 4, 1178-1184 .
[Svedruzic 2020] Svedruzic, Z.M.; Odorcic, I.; Chang, C.H.; Svedruzic, D. Substrate channeling via a transient protein-protein complex The case of D-glyceraldehyde-3-phosphate dehydrogenase and L-lactate dehydrogenase (2020), Sci. Rep., 10, 10404 .